Reaction: H(+) + 4alpha-methyl-5alpha-cholest-8-en-3-one + NADPH = NADP(+) + 4alpha-methyl-5alpha-cholest-8-en-3beta-ol
Mass and charge balanced.
Compounds:
- H(+) (MNXM1; mnx:PROTON), H, charge 1, SMILES [H+]
- 4alpha-methyl-5alpha-cholest-8-en-3-one (MNXM726099; chebi:87050), C28H46O, charge 0, SMILES CC(C)CCC[C@@H](C)[C@H]1CC[C@H]2C3=C(CC[C@]12C)[C@@]1(C)CCC(=O)[C@@H](C)[C@@H]1CC3
- NADPH (MNXM738702; chebi:57783), C21H26N7O17P3, charge -4, SMILES NC(=O)C1=CN([C@@H]2O[C@H](COP(=O)([O-])OP(=O)([O-])OC[C@H]3O[C@@H](N4C=NC5=C4N=CN=C5N)[C@H](OP(=O)([O-])[O-])[C@@H]3O)[C@@H](O)[C@H]2O)C=CC1
- NADP(+) (MNXM5; chebi:58349), C21H25N7O17P3, charge -3, SMILES NC(=O)C1=CC=C[N+]([C@@H]2O[C@H](COP(=O)([O-])OP(=O)([O-])OC[C@H]3O[C@@H](N4C=NC5=C4N=CN=C5N)[C@H](OP(=O)([O-])[O-])[C@@H]3O)[C@@H](O)[C@H]2O)=C1
- 4alpha-methyl-5alpha-cholest-8-en-3beta-ol (MNXM736087; chebi:87051), C28H48O, charge 0, SMILES CC(C)CCC[C@@H](C)[C@H]1CC[C@H]2C3=C(CC[C@]12C)[C@@]1(C)CC[C@H](O)[C@@H](C)[C@@H]1CC3

The same reaction in each source database:
- MetaCyc: 4alpha-methyl-5alpha-cholesta-8-en-3-ol + NADP+ <= 4alpha-methyl-5alpha-cholesta-8-en-3-one + NADPH + H+
- Rhea: 4alpha-methyl-5alpha-cholest-8-en-3-one + NADPH + H(+) = 4alpha-methyl-5alpha-cholest-8-en-3beta-ol + NADP(+)
- ModelSEED: NADPH + H+ + 4alpha-methyl-5alpha-cholesta-8-en-3-one = NADP + 4alpha-methyl-cholesta-8-enol

Names: RXN66-19.c; RXN66-19.r; 3beta-hydroxysteroid 3-dehydrogenase
EC numbers: 1.1.1.270 (3beta-hydroxysteroid 3-dehydrogenase)
Source identifiers: MetaCyc RXN66-19, Rhea 46832, ModelSEED rxn26846, ModelSEED rxn26847
MetaNetX MNXR123698
